Pathway figure: TnSeq of Mycobacterium tuberculosis clinical isolates reveals strain-specific antibiotic liabilities
Paper: TnSeq of Mycobacterium tuberculosis clinical isolates reveals strain-specific antibiotic liabilities. Allison F. Carey, et al. PLoS Pathog. 2018 Mar;14(3):e1006939. PMC5854444, Fig 3
Automatic matches of the figure's words to Homo sapiens gene names (unchecked): CIT, NF2, FBP1, FH, FBXO3, DLAT, PDC, MAL, RASA1, SDHB, GBA3, SDHC, FLVCR1, SDHA, PAEP

Caption: Schematic of central carbon metabolism in Mtb highlighting genes with statistically significant differences in transposon insertion count between clinical strains and the reference strain H37Rv. Metabolites are represented by dots; enzymes are represented by diamonds and gene abbreviations are shown next to the reactions they catalyze. Diamonds with blue fill indicates at least one clinical strain has significantly more transposon insertions across the corresponding gene(s) as compared to H37Rv; red fill indicates at least one clinical strain has significantly fewer transposon insertions across the gene(s) as compared to H37Rv. Heatmaps show log2 fold-change in transposon insertion count for this set of genes across all strains as indicated by the color scale; asterisk indicates statistical significance (Benjamini-Hochberg adjusted P < 0.05, fold-change ≥ 2 or ≤-2). Metabolite abbreviations: ACCOA, acetyl-CoA; ASP, aspartate; CIT, citrate; DHP, dihydroxyacetone phosphate; F6P, fructose-6-phosphate; FBP, fructose 1,6-bisphosphate; FUM, fumarate; G3P, glycerol 3-phosphate; G6P, glucose-6-phosphate; GA3P, glyceraldehyde 3-phosphate; GLUC, glucose; GLX, glyoxylate; GLYC, glycerol; ICIT, isocitrate/citrate; MAL, malate; OAA, oxaloacetate; OXG, 2-oxoglutarate; PEP, phosphoenolpyruvate; PYR, pyruvate; SUC, succinate; SUCCOA, succinyl-CoA. The metabolic pathway schematic was generated with Omix [].
